A human disease entry

Genes:
MEF2C (myocyte enhancer factor 2C)

This disease is Mental retardation-stereotypic movements-epilepsy and/or cerebral malformations.
KEGG disease H01223
Also called: Chromosome 5q14.3 deletion syndrome
Category: Chromosomal abnormality

Mental retardation-stereotypic movements-epilepsy and/or cerebral malformations (MRSME) is a disorder characterized by severe mental retardation, absent speech, hypotonia, poor eye contact and stereotypic movements. Most of the patients presented also with facial dysmorphic features, epilepsy and cerebral malformations. It has been suggested that haploinsufficiency of MEF2C is responsible for MRSME.

Classification:
Human diseases in ICD-11 classification > 20 Developmental anomalies > Chromosomal anomalies, excluding gene mutations > LD44  Deletions of the autosomes

Cross-references:
ICD-11: LD44.50
ICD-10: Q93.5
OMIM: 613443

References:
Le Meur N et al. MEF2C haploinsufficiency caused by either microdeletion of the 5q14.3 region or mutation is responsible for severe mental retardation with stereotypic movements, epilepsy and/or cerebral malformations. J Med Genet 47:22-9 (2010) doi:10.1136/jmg.2009.069732
